Reactions of EC class 3.3.2 outside named pathways (BKMS-react)

- soluble epoxide hydrolase (EC 3.3.2.10): an epoxide + H2O = a glycol
   note: general reaction (see R05842, R07108, R07109, R07110 and R07111); natural substrates
   ids: KEGG R02822; MetaCyc 3.3.2.10-RXN; BRENDA BR22677
- soluble epoxide hydrolase (EC 3.3.2.10); microsomal epoxide hydrolase (EC 3.3.2.9): cis-stilbene oxide + H2O = (1R,2R)-1,2-diphenylethane-1,2-diol
   note: natural substrates
   ids: KEGG R07627; MetaCyc 3.3.2.9-RXN; BRENDA BR48687
- cholesterol-5,6-oxide hydrolase (EC 3.3.2.11): 5,6alpha-epoxy-5alpha-cholestan-3beta-ol + H2O = 5alpha-cholestane-3beta,5alpha,6beta-triol
   note: natural substrates
   ids: KEGG R07597; MetaCyc RXN-8650; BRENDA BR48688
- cholesterol-5,6-oxide hydrolase (EC 3.3.2.11): 5,6beta-epoxy-5beta-cholestan-3beta-ol + H2O = 5alpha-cholestane-3beta,5alpha,6beta-triol
   note: natural substrates
   ids: KEGG R04792; MetaCyc RXN-8651; BRENDA BR48689
- chorismatase (EC 3.3.2.13): chorismate + H2O = (4R,5R)-4,5-dihydroxycyclohexa-1(6),2-diene-1-carboxylate + pyruvate
   note: natural substrates
   ids: MetaCyc RXN-14939; BRENDA BR50809
- microsomal epoxide hydrolase (EC 3.3.2.9): 1-(4-methoxyphenyl)-N-methyl-N-[(3-methyloxetan-3-yl)methyl]methanamine + H2O = 2-({[(4-methoxyphenyl)methyl](methyl)amino}methyl)-2-methylpropane-1,3-diol
   note: natural substrates
   ids: MetaCyc RXN-19352; BRENDA BR52264
- limonene-1,2-epoxide hydrolase (EC 3.3.2.8): (1S,2R,4R)-limonene-1,2-epoxide + H2O = (1S,2S,4R)-limonene-1,2-diol
   note: Involved in the limonene epoxide degradation pathway of the cyanobacterium |FRAME: TAX-1140| |CITS: [16233578]|.; natural substrates
   ids: MetaCyc RXN-9464; BRENDA BS140228
- microsomal epoxide hydrolase (EC 3.3.2.9): 2-arachidonoylglycerol + H2O = arachidonic acid + glycerol
   note: natural substrates
   ids: MetaCyc RXN-18935; SABIO-RK 14931; BRENDA BS364031
- microsomal epoxide hydrolase (EC 3.3.2.9): [5-(4-methoxyphenyl)-1,3,4-oxadiazol-2-yl][3-[4-([methyl[(3-methyloxetan-3-yl)methyl]amino]methyl)phenoxy]azetidin-1-yl]methanone + H2O = [3-[4-([[3-hydroxy-2-(hydroxymethyl)-2-methylpropyl](methyl)amino]methyl)phenoxy]azetidin-1-yl][5-(4-methoxyphenyl)-1,3,4-oxadiazol-2-yl]methanone
   note: natural substrates
   ids: MetaCyc RXN-19328; BRENDA BS450862
- soluble epoxide hydrolase (EC 3.3.2.10); limonene-1,2-epoxide hydrolase (EC 3.3.2.8); microsomal epoxide hydrolase (EC 3.3.2.9): styrene oxide + H2O = styrene glycol
   note: natural substrates
   ids: SABIO-RK 15009; BRENDA BS140146
-  (EC 3.3.2): 5,6beta-Epoxy-5beta-cholestane + H2O <=> 5alpha-Cholestan-5alpha,6beta-diol
   note: natural substrates
   ids: KEGG R04791
-  (EC 3.3.2): 5,6alpha-Epoxy-5alpha-cholestane + H2O <=> 5alpha-Cholestan-5alpha,6beta-diol
   note: natural substrates
   ids: KEGG R04794
- microsomal epoxide hydrolase (EC 3.3.2.9): Aflatoxin B1-exo-8,9-epoxide + H2O <=> Aflatoxin B1 diol
   note: natural substrates
   ids: 
- microsomal epoxide hydrolase (EC 3.3.2.9): 1a,11b-Dihydro-4,9-dimethylbenz[a]anthra[3,4-b]oxirene + H2O <=> trans-3,4-Dihydro-3,4-dihydroxy-7,12-dimethylbenz[a]anthracene
   note: natural substrates
   ids: 
- microsomal epoxide hydrolase (EC 3.3.2.9): 7,12-Dimethylbenz[a]anthracene 5,6-oxide + H2O <=> trans-5,6-Dihydro-5,6-dihydroxy-7,12-dimethylbenz[a]anthracene
   note: natural substrates
   ids: 
- soluble epoxide hydrolase (EC 3.3.2.10): 1,2-epoxypropane + H2O = propane-1,2-diol
   note: natural substrates
   ids: MetaCyc RXN-17617
- microsomal epoxide hydrolase (EC 3.3.2.9): benzo[a]pyrene-4,5-oxide + H2O = (4R,5R)-benzo[a]pyrene-trans-4,5-dihydrodiol
   note: natural substrates
   ids: MetaCyc RXN-18933
- microsomal epoxide hydrolase (EC 3.3.2.9): styrene oxide + H2O = (1S)-1-phenylethane-1,2-diol
   note: natural substrates
   ids: MetaCyc RXN-18934
- microsomal epoxide hydrolase (EC 3.3.2.9): AZD1979 + H2O = M1
   note: natural substrates
   ids: MetaCyc RXN-18936
- soluble epoxide hydrolase (EC 3.3.2.10): leukotriene A4 + H2O = (5S,6R)-diHETE
   note: natural substrates
   ids: MetaCyc RXN-23006
- soluble epoxide hydrolase (EC 3.3.2.10): 9R,10R-trans-epoxy-13R-hydroxy-11E-octadecenoic acid + H2O = (9R,10S,13R)-trihydroxy-11E-octadecenoic acid
   note: natural substrates
   ids: BRENDA BS448401
- soluble epoxide hydrolase (EC 3.3.2.10): 9R,10S-cis-epoxy-13R-hydroxy-11E-octadecenoic acid = (9R,10R,13R)-trihydroxy-11E-octadecenoic acid
   note: natural substrates
   ids: BRENDA BS448402
- microsomal epoxide hydrolase (EC 3.3.2.9): 7,12-dimethylbenz[a]anthracene + 3 H2O = 7,12-dimethylbenz[a]anthracene-3,4-diol-1,2-epoxide
   note: natural substrates
   ids: BRENDA BS416461
- soluble epoxide hydrolase (EC 3.3.2.10): 14S,15R-epoxy-eicosatrienoic acid + H2O = 14S,15R-dihydroxy-eicosatrienoic acid
   note: natural substrates
   ids: BRENDA BS448566
- soluble epoxide hydrolase (EC 3.3.2.10): (S)-styrene oxide + H2O = (S)-styrene glycol
   note: natural substrates
   ids: BRENDA BS430818
- microsomal epoxide hydrolase (EC 3.3.2.9): 16,17-epoxyandrost-4-en-3-one + H2O = 16,17-dihydroxyandrost-4-en-3-one
   note: natural substrates
   ids: BRENDA BS378413
- limonene-1,2-epoxide hydrolase (EC 3.3.2.8): 1,2-epoxymenth-8-ene + H2O = menth-8-ene-1,2-diol
   note: natural substrates
   ids: BRENDA BR22678
- soluble epoxide hydrolase (EC 3.3.2.10); microsomal epoxide hydrolase (EC 3.3.2.9): (R)-styrene oxide + H2O = (1R)-1-phenylethane-1,2-diol
   note: natural substrates
   ids: BRENDA BS371394
- chorismatase (EC 3.3.2.13): chorismate + H2O = 3,4-trans-dihydroxy-cyclohexa-1,5-diene-1-carboxylate
   note: natural substrates
   ids: BRENDA BS448505
- limonene-1,2-epoxide hydrolase (EC 3.3.2.8): (1R,2S,4S)-limonene-1,2-epoxide + H2O = (1R,2R,4S)-limonene-1,2-diol
   note: natural substrates
   ids: BRENDA BS140226
- limonene-1,2-epoxide hydrolase (EC 3.3.2.8): (1S2R4S)-limonene-1,2-epoxide + H2O = (1R,2R,4S)-limonene-1,2-diol
   note: natural substrates
   ids: BRENDA BS140227
- soluble epoxide hydrolase (EC 3.3.2.10): 11,12-epoxyeicosatrienoic acid + H2O = 11,12-dihydroxyeicosatrienoic acid
   note: natural substrates
   ids: BRENDA BS378375
- soluble epoxide hydrolase (EC 3.3.2.10): 14,15-epoxyeicosatrienoic acid + H2O = 14,15-dihydroxyeicosatrienoic acid
   note: natural substrates
   ids: BRENDA BS378377
- soluble epoxide hydrolase (EC 3.3.2.10): 5,6-epoxyeicosatrienoic acid + H2O = 5,6-dihydroxyeicosatrienoic acid
   note: natural substrates
   ids: BRENDA BS378395
- soluble epoxide hydrolase (EC 3.3.2.10): 8,9-epoxyeicosatrienoic acid + H2O = 8,9-dihydroxyeicosatrienoic acid
   note: natural substrates
   ids: BRENDA BS378402
- soluble epoxide hydrolase (EC 3.3.2.10): epoxyeicosatrienoic acid + H2O = dihydroxyeicosatrienoic acid
   note: natural substrates
   ids: BRENDA BS378671
- soluble epoxide hydrolase (EC 3.3.2.10): leukotriene A4 + H2O = 5,6-dihydroxy-7,9,11,14-eicosatetraenoic acid
   note: natural substrates
   ids: BRENDA BS378704
- soluble epoxide hydrolase (EC 3.3.2.10): cis-14,15-epoxyeicosatrienoic acid + H2O = cis-14,15-dihydroxyeicosatrienoic acid
   note: natural substrates
   ids: BRENDA BS379596
- limonene-1,2-epoxide hydrolase (EC 3.3.2.8): (1R,2S,4R)-limonene-1,2-epoxide + H2O = (1S,2S,4R)-limonene-1,2-diol
   note: natural substrates
   ids: BRENDA BS140229
- soluble epoxide hydrolase (EC 3.3.2.10): (8R)-hydroxy-(11S,12S)-epoxy-(5Z,9E,14Z)-eicosatrienoic acid + H2O = (8R,11R,12S)-trihydroxy-(5Z,9E,14Z)-eicosatrienoic acid
   note: natural substrates
   ids: BRENDA BS415497
- microsomal epoxide hydrolase (EC 3.3.2.9): 4-vinylcyclohexene diepoxide + H2O = 4-(1,2-dihydroxy)ethyl-1,2-dihydroxycyclohexane
   note: natural substrates
   ids: BRENDA BS403976
- soluble epoxide hydrolase (EC 3.3.2.10); microsomal epoxide hydrolase (EC 3.3.2.9): (5Z,8Z,14Z)-11,12-epoxyeicosatrienoic acid + H2O = (5Z,8Z,14Z)-11,12-dihydroxyeicosatrienoic acid
   note: natural substrates
   ids: BRENDA BS410673